Cxcr2 (MGI:MGI:105303)
Organism: Mus musculus
Type: Gene Ontology causal activity model

Annotated activities:
- Cxcr2 has chemokine receptor activity [author statement supported by traceable reference: PMID 12470609]
- Cxcr2 has interleukin-8 receptor activity [author statement supported by traceable reference: PMID 8631787]
- Cxcr2 acts causally upstream of or within negative regulation of apoptotic process [mutant phenotype: PMID 16618742]
- Cxcr2 acts causally upstream of or within chemotaxis [author statement supported by traceable reference: PMID 12470609]